mppe1, metallophosphoesterase 1 (Danio rerio)

Lipid-related gene in the LIPID MAPS Proteome Database (LMP011951). Gene ID 550396. UniProt Q566Y9.

Synonyms: zgc:112219
Alternate names: metallophosphoesterase 1; post-GPI attachment to proteins factor 5
EC Number: 3.1.-.-
Cofactor: Name=Mn(2+); Xref=ChEBI:CHEBI:29035; Evidence={ECO:0000250}; Note=Binds 2 manganese ions per subunit. {ECO:0000250};
Function: Metallophosphoesterase required for transport of GPI- anchor proteins from the endoplasmic reticulum to the Golgi. Acts in lipid remodeling steps of GPI-anchor maturation by mediating the removal of a side-chain ethanolamine-phosphate (EtNP) from the second Man (Man2) of the GPI intermediate, an essential step for efficient transport of GPI-anchor proteins (By similarity). {ECO:0000250}.
Similarity: Belongs to the metallophosphoesterase superfamily. MPPE1 family. {ECO:0000305}.
Subcellular Location: Golgi apparatus, cis-Golgi network membrane {ECO:0000250}; Multi-pass membrane protein {ECO:0000250}. Endoplasmic reticulum-Golgi intermediate compartment membrane {ECO:0000250}; Multi-pass membrane protein {ECO:0000250}. Note=Also localizes to endoplasmic reticulum exit site. {ECO:0000250}.
GO function: GPI anchor binding (ISS); manganese ion binding (ISS); phosphoric diester hydrolase activity (ISS)
GO process: ER to Golgi vesicle-mediated transport (ISS); GPI anchor biosynthetic process (ISS)
GO component: cis-Golgi network (ISS); endoplasmic reticulum exit site (ISS); endoplasmic reticulum-Golgi intermediate compartment (ISS); Golgi apparatus (IEA); integral component of membrane (IEA)
Domains: Calcineurin-like phosphoesterase domain, apaH type; Metallo-dependent phosphatase-like